Organism: Pseudomonas aeruginosa PAO1
Location: Cytoplasmic Membrane
General function: cation transport, metal ion transport
Specific function: cation-transporting ATPase activity, nucleotide binding, metal ion binding

Gene Ontology:
Component: integral component of membrane
Function: cation-transporting ATPase activity; nucleotide binding; metal ion binding
Process: cation transport; metal ion transport

Protein: probable metal-transporting P-type ATPase (PA3690)